Mucin’s role in epithelial to mesenchymal transition (EMT)
Mucins Reprogram Stemness, Metabolism and Promote Chemoresistance During Cancer Progression. Saravanakumar Marimuthu, et al. Cancer Metastasis Rev. ;40(2):575-588. PMC9635594, F2

Mucins regulate the EMT, a reversible pathophysiological process like loss of cell polarity, decreased surface expression of epithelial markers, and increased expression of mesenchymal markers. MUC1 phosphorylates STAT3, which regulates TWIST1, also MUC1 directly regulates the expression of Slug, Vimentin, and E-cadherin proteins in TNBC. Moreover, MUC1 promotes the transcription of ZEB1 via the activation/nuclear translocation of NF-κB p65. MUC1 promotes the induction of EMT independent of SMAD4, and it is regulated by the interaction of MUC1-CT with the TGF-β signaling pathway in pancreatic cancer. MUC4 activates FAK directly or by interacting with HER2. This leads to the activation of MKK7, JNK1/2, and Akt pathways and decreased expression of epithelial markers and induction of mesenchymal markers. MUC5AC/integrin-FAK dependent signaling pathway upregulates Vimentin and N-Cadherin and downregulates the epithelial markers Cytokeratin 18 and E-cadherin in lung cancer. MUC16-FAK interaction induces the EMT process through the Akt and ERK/MAPK signaling axis in PDAC. EMT markers upregulated genes are indicated in red-colored arrow and downregulated genes using the green colored arrow. MUC1, MUC4, MUC5AC, and MUC16 mediated signaling pathways and their downstream target genes associated with EMT markers. Focal Adhesion Protein-Tyrosine Kinases (FAK); Human Epidermal Growth Factor Receptor 2 (HER2); c-Jun N-terminal Kinases 1/2 (JNK1/2); Mitogen-Activated Protein Kinase Kinases 7 (MKK7); Nuclear Factor κB (NFκB); Signal Transducer and Activator of Transcription 3 (STAT3); Transforming Growth Factor-Beta (TGFβ); Transforming Growth Factor-Beta Receptor I/II (TGFβR I/ II); Triple-Negative Breast Cancer (TNBC); Zinc Finger E-box-Binding Homeobox 1 (ZEB1).

Automatic matches of the figure's words to Homo sapiens gene names (unchecked): CDH1, STAT3, CDH2, ZEB1, MUC4, MUC5AC, MUC16
